Organism: Homo sapiens
Source: iPTMnet

Substrates (phosphorylation sites) (1):
- NOS3 (nitric oxide synthase 3): S1177 (SIGNOR); PMID 11729179

Enzyme: PRKAB1 (protein kinase AMP-activated non-catalytic subunit beta 1)
